Proposed biosynthetic pathway of PQS, HHQ, HQNO and DHQ in Pseudomonas aeruginosa
Quinolones: from antibiotics to autoinducers. Stephan Heeb, et al. FEMS Microbiol Rev. 2011 Mar;35(2):247-274. PMC3053476, F4

Proposed biosynthetic pathway of PQS, HHQ, HQNO and DHQ in Pseudomonas aeruginosa. AQs are derived from a condensation reaction between anthranilate and β-keto fatty acids. Anthranilate is derived from either the PhnAB/TrpEG or the KynABU metabolic pathways using either chorismate or tryptophan as precursors, respectively. Anthranilate is first activated with coenzyme A (CoA) by PqsA. Anthranilate-CoA and an activated β-ketodecanoate are condensed, possibly via the PqsBCD enzymes to HHQ, releasing CO2 and H2O. The monooxygenase PqsH converts HHQ to PQS. HQNO is derived from the same starting products as HHQ, but utilizes the additional monooxygenase PqsL. HHQ is not a precursor for HQNO. DHQ, which technically is not an AQ, is produced by PqsD independent of PqsB and PqsC.
